# Transferred to 1.14.14.138
EC 1.14.13.94
Class: Oxidoreductases > Acting on paired donors, with incorporation or reduction of molecular oxygen > With NADH or NADPH as one donor, and incorporation of one atom of oxygen into the other donor

## Comment
- Transferred entry: lithocholate 6beta-hydroxylase. Now EC 1.14.14.138, lithocholate 6beta-hydroxylase

## History
- EC 1.14.13.94 created 2005, deleted 2018
